One subsystem of OptFlux repository model iYali4, a genome-scale metabolic model of Yarrowia lipolytica CLIB122: 6 reactions.

1. H+ transport, mitochondrion-mitochondrial membrane
   H+_p+1 [mitochondrion] ⇌ H+_p+1 [mitochondrial membrane]

2. glycerol 3-phosphate transport, mitochondrion-mitochondrial membrane
   glycerol 3-phosphate_C3H9O6P [mitochondrion] ⇌ glycerol 3-phosphate_C3H9O6P [mitochondrial membrane]

3. CMP transport, mitochondrion-mitochondrial membrane
   CMP_C9H14N3O8P [mitochondrion] ⇌ CMP_C9H14N3O8P [mitochondrial membrane]

4. CTP transport, mitochondrion-mitochondrial membrane
   CTP_C9H16N3O14P3 [mitochondrion] ⇌ CTP_C9H16N3O14P3 [mitochondrial membrane]

5. phosphate transport, mitochondrion-mitochondrial membrane
   phosphate_H3O4P [mitochondrion] ⇌ phosphate_H3O4P [mitochondrial membrane]

6. diphosphate transport, mitochondrion-mitochondrial membrane
   diphosphate_H4O7P2 [mitochondrion] ⇌ diphosphate_H4O7P2 [mitochondrial membrane]

Subsystem: Transport, mitochondrion to mitochondrial membrane